Organism: Homo sapiens
Source: DisGeNet, disease

Members (99):
ABAT, ABCC2, ACAT1, ACHE, ADORA2A, ADRA1B, AGT, ALAD, ALPL, APEX1, APOE, ATP7A, BCHE, BDNF, CAT, CCK, CDKL5, CHAT, CHRM1, CHRNA3, CHRNA4, CHRNA5, CHRNA7, CHRNB4, CLU, CNNM2, CNR1, CRH, CYP11A1, DRD1, DRD2, DRD3, FAAH, FGF2, FOS, FOXG1, GABRA5, GAD2, GAMT, GHRL, GNB3, GRIK1, HCN1, HTR1A, HTR1B, IDH2, IFNB1, IL1B, IL6, IMPA1
INS, KCNA2, KCNJ11, KCNQ2, LEP, LETM1, MECP2, MIB1, MPDZ, MT3, NGF, NGFR, NOS1, NOS2, NPY, NRP2, OPRK1, OPRM1, OXT, PAM, PDYN, PIGM, PLPPR1, PNKP, POLG, POMC, PRKCD, PTGS2, PVALB, RBFOX1, REST, SIGMAR1, SLC12A5, SLC17A7, SLC1A1, SLC2A1, SLC30A1, SLC6A1, SLC6A2, SLC8A1, SLC8A3, SOD2, SST, SSTR2, SYN2, TCF4, TRH, TSC1, TSC2

Category: Tonic - clonic seizures